Organism: Escherichia coli K-12 MG1655
Location: Cell inner membrane; Multi-pass membrane protein
General function: Involved in ion channel activity
Specific function: Probably acts as an electrical shunt for an outwardly- directed proton pump that is linked to amino acid decarboxylation, as part of the extreme acid resistance (XAR) response

## Metabolites
Chloride; Hydrogen ion

## Gene Ontology
Component: cell part; membrane
Function: anion channel activity; chloride channel activity; ion channel activity; ion transmembrane transporter activity; substrate-specific transmembrane transporter activity; transmembrane transporter activity; transporter activity; voltage-gated chloride channel activity
Process: anion transport; chloride transport; establishment of localization; inorganic anion transport; ion transport; transmembrane transport; transport

## References
PMID 9097039, PMID 9278503, PMID 15919996, PMID 16738553, PMID 12384697

Protein: Voltage-gated ClC-type chloride channel ClcB (clcB, b1592, UniProt P76175)